ACTN2: innate immunity interactions
Curated in InnateDB. Organism: Homo sapiens.

BRMS1L interacts with ACTN2 (physical association). two hybrid, PMID 25416956
ERBB2IP physically interacts with ACTN2 (physical interaction). peptide array, PMID 15123239; unspecified method, PMID 15123239
FAM154A interacts with ACTN2 (physical association). two hybrid, PMID 25416956
MICALL2 interacts with ACTN2 (physical association). two hybrid, PMID 25416956
MOS interacts with ACTN2 (physical association). two hybrid, PMID 25416956
MYOZ2 interacts with ACTN2 (physical association). two hybrid, PMID 25416956
NOS3 interacts with ACTN2 (physical association). two hybrid, PMID 18180332
PDLIM3 interacts with ACTN2 (physical association). two hybrid, PMID 25416956
SNAI1 interacts with ACTN2 (physical association). two hybrid, PMID 25416956
SP100 interacts with ACTN2 (physical association). two hybrid, PMID 25416956